Reaction: melatonin + Reduced-Flavoproteins + O2 = Oxidized-Flavoproteins + 6-hydroxymelatonin + H2O
Not balanced or not checked.
Compounds:
- melatonin (MNXM726720; chebi:16796), C13H16N2O2, charge 0, SMILES COC1=CC2=C(C=C1)NC=C2CCNC(C)=O
- Reduced-Flavoproteins (MNXM728243; seedM:cpd28070), C12H11N4O2*, charge 0, SMILES [*]N1C2=CC(C)=C(C)C=C2NC2C(=O)NC(=O)N=C21
- O2 (MNXM735438; chebi:15379), O2, charge 0, SMILES O=O
- Oxidized-Flavoproteins (MNXM729102; seedM:cpd27744), C12H9N4O2*, charge 0, SMILES [*]N1C2=CC(C)=C(C)C=C2N=C2C(=O)NC(=O)N=C21
- 6-hydroxymelatonin (MNXM730977; chebi:2198), C13H16N2O3, charge 0, SMILES COC1=CC2=C(C=C1O)NC=C2CCNC(C)=O
- H2O (WATER; mnx:WATER), H2O, charge 0, SMILES [H]O[H]

The same reaction in each source database:
- ModelSEED: O2 + Melatonin + Reduced-Flavoproteins = H2O + H+ + 6-Hydroxymelatonin + Oxidized-Flavoproteins

Names: melatonin 6-hydroxylase; RXN-11056.c; RXN-11056.r; unspecific monooxygenase
EC numbers: 1.14.14.1 (unspecific monooxygenase)
Source identifiers: ModelSEED rxn21357, ModelSEED rxn37702
MetaNetX MNXR175895
